Global Gene Expression and Systems Biology Analysis of Bovine Monocyte-Derived Macrophages in Response to In Vitro Challenge with Mycobacterium bovis
Global Gene Expression and Systems Biology Analysis of Bovine Monocyte-Derived Macrophages in Response to In Vitro Challenge with Mycobacterium bovis . David A. Magee, et al. PLoS One. 2012;7(2):e32034. PMC3284544, Figure 6

Genes associated with intracellular PRR signalling showing differential expression are highlighted in colour. Colour intensity indicates the degree of upregulation (red) or downregulation relative to the control MDM. Grey shading indicates genes that were not differentially expressed; white shading represents genes in the pathway not represented on the microarray; viral PAMPs are shaded orange.

Text mining of the figure suggests these Homo sapiens genes: IRF7, IFNE, MAVS, TANK, UNK, RET, IRF3, ISG15
